Pathway: malonyl-CoA biosynthesis
Organism: Morus indica (Mulberry)

Class: Lipid metabolism

Sub-pathway: malonyl-CoA from acetyl-CoA
Step 1 of 1: Acetyl-coenzyme A carboxylase carboxyl transferase subunit beta, chloroplastic, gene accD (MoinCp030), UniProt Q09X08, EC 2.1.3.15
  N(6)-carboxybiotinyl-L-lysyl-[protein] + acetyl-CoA = N(6)-biotinyl-L-lysyl-[protein] + malonyl-CoA [RHEA:54728]
  Cofactors: Zn(2+)
  Location: Plastid, chloroplast stroma
  Evidence for the pathway: by sequence model
